Ortholog: 6-linalyl-2-O,3-dimethylflaviolin/7-geranyloxy-5-hydroxy-2-methoxy-3-methylnaphthalene-1,4-dione synthase
KEGG ortholog K21341
Symbol: fur7
EC: 2.5.1.124, 2.5.1.125

[Functional classification]
* KEGG Orthology (KO) > Not Included in Pathway or Brite > Unclassified: metabolism > Enzymes with EC numbers
* Enzymes > 2. Transferases > 2.5  Transferring alkyl or aryl groups, other than methyl groups > 2.5.1  Transferring alkyl or aryl groups, other than methyl groups (only sub-subclass identified to date) > 2.5.1.124  6-linalyl-2-O,3-dimethylflaviolin synthase
* Enzymes > 2. Transferases > 2.5  Transferring alkyl or aryl groups, other than methyl groups > 2.5.1  Transferring alkyl or aryl groups, other than methyl groups (only sub-subclass identified to date) > 2.5.1.125  7-geranyloxy-5-hydroxy-2-methoxy-3-methylnaphthalene-1,4-dione synthase

[References]
* Kumano T et al. Functional characterization of the promiscuous prenyltransferase responsible for furaquinocin biosynthesis: identification of a physiological polyketide substrate and its prenylated reaction products. J Biol Chem 285:39663-71 (2010) doi:10.1074/jbc.M110.153957
